3',2'-cGAMP (cpd39555) in ModelSEED biochemistry

formula C20H22N10O13P2, charge -2; SMILES Nc1nc2c(ncn2[C@@H]2O[C@@H]3COP(=O)([O-])O[C@@H]4[C@H](O)[C@@H](COP(=O)([O-])O[C@H]3[C@H]2O)O[C@H]4n2cnc3c(N)ncnc32)c(=O)[nH]1; InChIKey FAFONCPHZLORMH-INFSMZHSSA-L

Synonyms: cG[3'-5']pA[2'-5']p

ChEBI 177334

Formed in:
- ATP + GTP <=> 2 PPi + 3',2'-cGAMP (rxn56511)
- pppA(2'-5')pG <=> PPi + 3',2'-cGAMP (rxn56513)